Crim1 (MGI:MGI:1354756)
Organism: Mus musculus
Type: Gene Ontology causal activity model

Annotated activities:
- Crim1 has PDZ domain binding [sequence orthology: PMID 23209302]